Enzyme: Deleted entry
EC 3.2.1.160
Class: Hydrolases > Glycosylases > Glycosidases, i.e. enzymes that hydrolyse O- and S-glycosyl compounds

Comment:
  Deleted entry: xyloglucan-specific exo-beta-1,4-glucanase. The enzyme was shown to be identical to EC 3.2.1.155, xyloglucan-specific exo-beta-1,4-glucanase, during the public-review process so was withdrawn before being made official

History:
  EC 3.2.1.160 created 2006, deleted 2006
